MNXR140947: RXN0-6987.c

Reaction: L-aspartate (MNXM1364497) + glycine (MNXM29) = glycyl-L-aspartate (MNXM731366) + H2O (WATER)
Mass and charge balanced.
Compounds:
- L-aspartate (MNXM1364497; chebi:29991), C4H6NO4, charge -1, SMILES [NH3+][C@@H](CC(=O)[O-])C(=O)[O-]
- glycine (MNXM29; chebi:57305), C2H5NO2, charge 0, SMILES [NH3+]CC(=O)[O-]
- glycyl-L-aspartate (MNXM731366; chebi:191204), C6H9N2O5, charge -1, SMILES [NH3+]CC(=O)N[C@@H](CC(=O)[O-])C(=O)[O-]
- H2O (WATER; mnx:WATER), H2O, charge 0, SMILES [H]O[H]
EC numbers: 3.4.13.18 (cytosol non-specific dipeptidase)

The same reaction in each source database:
- MetaCyc RXN0-6987: glycyl-L-aspartate + H2O => glycine + L-aspartate
- ModelSEED rxn12637 (RXN0-6987.c; gly-asp-L aminopeptidase; methionyl aminopeptidase): H2O + gly-asp-L = Glycine + L-Aspartate
